Antigens, Nuclear
Rattus norvegicus, Comparative Toxicogenomics Database, MeSH D034961

Effects on cell and tissue processes:
- [Asbestos, Amphibole results in increased positive regulation of immunoglobulin production] which results in increased susceptibility to Antigens, Nuclear, in Blood (PMID 23256773)
